Reaction: UDP (MNXM1102128) + quercetin 3-O-rhamnoside-7-O-glucoside (MNXM727836) = UDP-alpha-D-glucose (MNXM1364019) + quercitrin (MNXM733344)
Mass and charge balanced.
Compounds:
- UDP (MNXM1102128; chebi:58223), C9H11N2O12P2, charge -3, SMILES O=C1C=CN([C@@H]2O[C@H](COP(=O)([O-])OP(=O)([O-])[O-])[C@@H](O)[C@H]2O)C(=O)N1
- quercetin 3-O-rhamnoside-7-O-glucoside (MNXM727836; metacycM:CPD-8011), C27H30O16, charge 0, SMILES C[C@@H]1O[C@H](OC2=C(C3=CC=C(O)C(O)=C3)OC3=C(C2=O)C(O)=CC(O[C@@H]2O[C@H](CO)[C@@H](O)[C@H](O)[C@H]2O)=C3)[C@H](O)[C@H](O)[C@H]1O
- UDP-alpha-D-glucose (MNXM1364019; chebi:58885), C15H22N2O17P2, charge -2, SMILES O=C1C=CN([C@@H]2O[C@H](COP(=O)([O-])OP(=O)([O-])O[C@H]3O[C@H](CO)[C@@H](O)[C@H](O)[C@H]3O)[C@@H](O)[C@H]2O)C(=O)N1
- quercitrin (MNXM733344; chebi:58192), C21H19O11, charge -1, SMILES C[C@@H]1O[C@@H](OC2=C(C3=CC(O)=C(O)C=C3)OC3=CC([O-])=CC(O)=C3C2=O)[C@H](O)[C@H](O)[C@H]1O

The same reaction in each source database:
- ModelSEED: UDP-glucose + H+ + Quercitrin = UDP + Quercetin 3-O-rhamnoside 7-O-glucoside

Names: UDP-glucose:quercitrin 7-O-glucosyltransferase; R09804
EC numbers: 2.4.1.-
Source identifiers: ModelSEED rxn16645
MetaNetX MNXR173838
